Curated chemical-gene interactions, Comparative Toxicogenomics Database
Organism: Rattus norvegicus

Effects on cell and tissue processes:
- the compound results in increased negative regulation of immune response (PMID 1526376)
- Fomepizole inhibits the reaction [the compound results in increased negative regulation of immune response] (PMID 1526376)

Compound: 2-methoxy ethyl acetate (MeSH C048765)
